MNXR121270: reaction in the MetaNetX namespace

Reaction: a [DNA ligase]-N6-(5'-adenylyl)-L-lysine + 2 H(+) + 5'-phospho-ribonucleotide-[tRNAHis] = an [RNA ligase]-L-lysine + a 5'-(5'-diphosphoadenosine)-(ribonucleoside)-[RNA]
Mass and charge balanced.
Compounds:
- a [DNA ligase]-N6-(5'-adenylyl)-L-lysine (MNXM162645; metacycM:DNA-Ligase-L-lysine-adenylate), C16H23N7O7P*2, charge -1, SMILES [*]N[C@@H](CCCCNP(=O)([O-])OC[C@H]1O[C@@H](N2C=NC3=C(N)N=CN=C32)[C@H](O)[C@@H]1O)C([*])=O
- H(+) (MNXM1; mnx:PROTON), H, charge 1, SMILES [H+]
- 5'-phospho-ribonucleotide-[tRNAHis] (MNXM727580; metacycM:p-his-tRNAS), C5H7O10P2*2, charge -3, SMILES [*]OP(=O)([O-])O[C@H]1[C@@H](O)[C@H]([*])O[C@@H]1COP(=O)([O-])[O-]
- an [RNA ligase]-L-lysine (MNXM163736; metacycM:RNA-Ligase-L-lysine), C6H13N2O*2, charge 1, SMILES [*]N[C@@H](CCCC[NH3+])C([*])=O
- a 5'-(5'-diphosphoadenosine)-(ribonucleoside)-[RNA] (MNXM726500; metacycM:A-5-prime-PP-5-prime-RNA), C15H19N5O16P3*2, charge -3, SMILES [*]OP(=O)([O-])O[C@H]1[C@@H](O)[C@H]([*])O[C@@H]1COP(=O)([O-])OP(=O)([O-])OC[C@H]1O[C@@H](N2C=NC3=C(N)N=CN=C32)[C@H](O)[C@@H]1O

The same reaction in each source database:
- MetaCyc RXN-17926: a [DNA ligase]-N6-(5'-adenylyl)-L-lysine + a 5'-phospho-ribonucleoside-[RNA] + 2 H+ => a 5'-(5'-diphosphoadenosine)-(ribonucleoside)-[RNA] + an [RNA ligase]-L-lysine
